RHEA:35819: dihydromethanopterin reductase [NAD(P)(+)]

Enzyme classification: EC 1.5.1.47, dihydromethanopterin reductase [NAD(P)(+)]
Equation: 5,6,7,8-tetrahydromethanopterin + NADP(+) = 7,8-dihydromethanopterin + NADPH + H(+)
Participants:
- 5,6,7,8-tetrahydromethanopterin [5,6,7,8-tetrahydromethanopterin(3−)]: CHEBI:58103; formula C30H42N6O16P, charge -3; SMILES C[C@@H]1Nc2nc(N)[nH]c(=O)c2N[C@H]1[C@@H](C)Nc1ccc(C[C@H](O)[C@H](O)[C@H](O)CO[C@H]2O[C@H](COP(=O)([O-])O[C@@H](CCC(=O)[O-])C(=O)[O-])[C@@H](O)[C@H]2O)cc1
- NADP(+) [NADP(3−)]: CHEBI:58349; formula C21H25N7O17P3, charge -3; SMILES NC(=O)c1ccc[n+]([C@@H]2O[C@H](COP(=O)([O-])OP(=O)([O-])OC[C@H]3O[C@@H](n4cnc5c(N)ncnc54)[C@H](OP(=O)([O-])[O-])[C@@H]3O)[C@@H](O)[C@H]2O)c1
- 7,8-dihydromethanopterin [7,8-dihydromethanopterin(3−)]: CHEBI:72788; formula C30H40N6O16P, charge -3; SMILES C[C@@H]1Nc2nc(N)[nH]c(=O)c2N=C1[C@@H](C)Nc1ccc(C[C@H](O)[C@H](O)[C@H](O)CO[C@H]2O[C@H](COP(=O)([O-])O[C@@H](CCC(=O)[O-])C(=O)[O-])[C@@H](O)[C@H]2O)cc1
- NADPH [NADPH(4−)]: CHEBI:57783; formula C21H26N7O17P3, charge -4; SMILES NC(=O)C1=CN([C@@H]2O[C@H](COP(=O)([O-])OP(=O)([O-])OC[C@H]3O[C@@H](n4cnc5c(N)ncnc54)[C@H](OP(=O)([O-])[O-])[C@@H]3O)[C@@H](O)[C@H]2O)C=CC1
- H(+) [hydron]: CHEBI:15378; formula H, charge 1; SMILES [H+]
Reaction SMILES (left to right): [H][C@@]1([C@@H](C)NC2=CC=C(C[C@H](O)[C@H](O)[C@H](O)CO[C@H]3O[C@H](COP(=O)([O-])O[C@@H](CCC(=O)[O-])C(=O)[O-])[C@@H](O)[C@H]3O)C=C2)NC2=C(N=C(N)NC2=O)N[C@H]1C.NC(=O)C1=CC=C[N+]([C@@H]2O[C@H](COP(=O)([O-])OP(=O)([O-])OC[C@H]3O[C@@H](N4C=NC5=C4N=CN=C5N)[C@H](OP(=O)([O-])[O-])[C@@H]3O)[C@@H](O)[C@H]2O)=C1>>C[C@@H]1NC2=C(/N=C\1[C@@H](C)NC1=CC=C(C[C@H](O)[C@H](O)[C@H](O)CO[C@H]3O[C@H](COP(=O)([O-])O[C@@H](CCC(=O)[O-])C(=O)[O-])[C@@H](O)[C@H]3O)C=C1)C(=O)NC(N)=N2.NC(=O)C1=CN([C@@H]2O[C@H](COP(=O)([O-])OP(=O)([O-])OC[C@H]3O[C@@H](N4C=NC5=C4N=CN=C5N)[C@H](OP(=O)([O-])[O-])[C@@H]3O)[C@@H](O)[C@H]2O)C=CC1.[H+]
Status: approved, chemically balanced.
Cross-references: KEGG R03388; MetaCyc RXN-10029

Enzymes curated in Swiss-Prot (1 proteins, 1 organisms):
- Methylorubrum extorquens (strain ATCC 14718 / DSM 1338 / JCM 2805 / NCIMB 9133 / AM1) (Methylobacterium extorquens): dmrA, Dihydromethanopterin reductase (C5B2R8; experimental; PMID:15028691)

Literature: PMID:15028691
